Aim2 and p202 proteins in modulation of AD-related inflammation and neurodegeneration
Type I interferon (IFN)-inducible Absent in Melanoma 2 proteins in neuroinflammation: implications for Alzheimer’s disease. Divaker Choubey. J Neuroinflammation. 2019;16:236. PMC6880379, F2

Aim2 and p202 proteins in modulation of AD-related inflammation and neurodegeneration. TBI, pyroptosis, and brain infections activate innate immune responses in microglia through stimulation of TLRs and ISD pathway, resulting in the T1 IFN response and upregulation of the Aim2 and Ifi202 gene expression. A higher Aim2-to-p202 protein ratio in macrophages/microglia, which depends upon the genetic background of the mice, sex, and cell-type, is predicted to result in activation of the Aim2 inflammasome and pyroptosis, resulting in AD-related inflammation and neurodegeneration. However, a higher p202-to-Aim2 protein ratio in microglia is predicted to suppress AD-related inflammation and maintain homeostasis in the CNS

Candidate Homo sapiens genes, from OCR of the figure and alias matching: AIM2, IL18, IL1B, TP53BP1, PLXNA3
